MNXR172640: reaction in the MetaNetX namespace

Reaction: MASP-2A-C4 complex (MNXM1100070) = MASP-2A (MNXM1100071) + Complement component C4 (MNXM11150)
Not balanced or not checked.
Compounds:
- MASP-2A-C4 complex (MNXM1100070; sabiorkM:30715)
- MASP-2A (MNXM1100071; sabiorkM:30716)
- Complement component C4 (MNXM11150; seedM:cpd12306)

The same reaction in each source database:
- SABIO-RK 14818: Complement component C4 + MASP-2A = MASP-2A-C4 complex
